octopine degradation

Organisms with evidence: Agrobacterium tumefaciens
Source: MetaCyc

Identifier: OCTOPINEDEG-PWY
Pathway class: Nitrogen Containing Secondary Compound Degradation
Expected taxonomic range: Pseudomonadota

Reactions in order:
1. H2O + an oxidized unknown electron carrier + D-octopine => a reduced unknown electron carrier + pyruvate + L-arginine (EC 1.5.-.-; D-OCTOPINE-DEHYDROGENASE-RXN)
   enzyme: octopine oxidase [Agrobacterium tumefaciens], encoded by ooxA (Q59160) + ooxB (Q59159)

Genes (2): ooxA, ooxB
